MNXR129366: L-amino-acid oxidase

Reaction: L-2-aminopentanoate + O2 + H2O = 2-oxopentanoate + NH4(+) + H2O2
Mass and charge balanced.
Compounds:
- L-2-aminopentanoate (MNXM4024; chebi:58441), C5H11NO2, charge 0, SMILES CCC[C@H]([NH3+])C(=O)[O-]
- O2 (MNXM735438; chebi:15379), O2, charge 0, SMILES O=O
- H2O (WATER; mnx:WATER), H2O, charge 0, SMILES [H]O[H]
- 2-oxopentanoate (MNXM4302; chebi:28644), C5H7O3, charge -1, SMILES CCCC(=O)C(=O)[O-]
- NH4(+) (MNXM729302; chebi:28938), H4N, charge 1, SMILES [H][N+]([H])([H])[H]
- H2O2 (MNXM732620; chebi:16240), H2O2, charge 0, SMILES [H]OO[H]
EC numbers: 1.4.3.2 (L-amino-acid oxidase)

The same reaction in each source database:
- Rhea 61272: L-2-aminopentanoate + O2 + H2O = 2-oxopentanoate + H2O2 + NH4(+)
- SABIO-RK 10021: H2O + O2 + L-Norvaline = NH3 + H2O2 + 2-Oxopentanoate
